myhz1.1 (ZFIN:ZDB-GENE-000322-5)
GO-CAM causal activity model. Organism: Danio rerio.

Annotated activities:
- myhz1.1 acts causally upstream of or within somite specification [expression pattern: PMID 11002340]